Reaction: diphosphate + a geranylgeranylated protein that ends with a CaaL sequence = (2E,6E,10E)-geranylgeranyl diphosphate + a protein that ends with a CaaL sequence
Mass and charge balanced.
Compounds:
- diphosphate (MNXM11; chebi:33019), HO7P2, charge -3, SMILES [H]OP(=O)([O-])OP(=O)([O-])[O-]
- a geranylgeranylated protein that ends with a CaaL sequence (MNXM743889; metacycM:Geranylgeranylated-CAAL-proteins), C35H54N5O6S*4, charge -1, SMILES [*]N[C@@H]([*])C(=O)N[C@@H](CSC/C=C(\C)CC/C=C(\C)CC/C=C(\C)CCC=C(C)C)C(=O)N[C@@H]([*])C(=O)N[C@@H]([*])C(=O)N[C@@H](CC(C)C)C(=O)[O-]
- (2E,6E,10E)-geranylgeranyl diphosphate (MNXM728266; chebi:58756), C20H33O7P2, charge -3, SMILES CC(C)=CCC/C(C)=C/CC/C(C)=C/CC/C(C)=C/COP(=O)([O-])OP(=O)([O-])[O-]
- a protein that ends with a CaaL sequence (MNXM743799; metacycM:CAAL-proteins), C15H22N5O6S*4, charge -1, SMILES [*]N[C@@H]([*])C(=O)N[C@@H](CS)C(=O)N[C@@H]([*])C(=O)N[C@@H]([*])C(=O)N[C@@H](CC(C)C)C(=O)[O-]

The same reaction in each source database:
- MetaCyc: geranylgeranyl diphosphate + a protein that ends with a CaaL sequence => a geranylgeranylated protein that ends with a CaaL sequence + diphosphate

Names: protein geranylgeranyltransferase type I
EC numbers: 2.5.1.59 (protein geranylgeranyltransferase type I)
Source identifiers: MetaCyc RXN-3701
MetaNetX MNXR121682
